AQY2 (SGD:S000003975)
GO-CAM causal activity model. Organism: Saccharomyces cerevisiae S288C.

Annotated activities:
- AQY2 acts in water transport [PMID 11158584]
- AQY2 acts in transmembrane transport [PMID 11158584]
- AQY2 has water channel activity [PMID 11158584]
Other statements:
- AQY2 (located in cytosol) [PMID 26928762]
- AQY2 (located in endoplasmic reticulum membrane) [PMID 11168368]
- AQY2 (located in plasma membrane) [PMID 11168368]